Anti-fibrotic effect of selected polyphenols
Therapeutic Potential of Polyphenols in Cardiac Fibrosis. Ning Zhang, et al. Front Pharmacol. 2018;9:122. PMC5818417, Figure 2

The anti-fibrotic effect of some selected polyphenols on cardiac fibroblasts proliferation, transdifferentiation, extracellular matrix deposition, and TGF-β/smad signaling pathway. α-SMA, α-smooth muscle actin; NOX, NAPDH oxidase; TNF, tumor necrosis factor; IL, interleukin; TGF, transforming growth factor; L7DG, luteolin-7-diglucuronide.

Text mining of the figure suggests these Homo sapiens genes: NOX4, SMAD2, SMAD3, SMAD4, SRF
